Relations of Homo sapiens ALG2 in Recon X, through Pathway Commons
The pairs below are inferred automatically from reactions and complexes. Any citations are for those, not for the pair itself.

ALG2 catalyses a step that follows the step catalysed by CTH [PMID 8549746, 9451026, 10025667].
ALG2 controls consumption of GDP-alpha-D-mannose(2-) [PMID 12684507, 16878994, 19282279]; beta-D-mannosyldiacetylchitobiosyldiphosphodolichol [PMID 12684507].
ALG2 controls production of alpha-D-mannosyl-beta-D-mannosyldiacetylchitobiosyldiphosphodolichol.